# Aloxe3, arachidonate lipoxygenase 3 (Mus musculus)

Lipid-related gene in the LIPID MAPS Proteome Database (LMP001670). Gene ID 23801. UniProt Q14B96.

Synonyms: e-LOX-3; eLOX-3
Map Location: 11 B3 11 42.38 cM
Cofactor: Note=Iron. ;
Similarity: Belongs to the lipoxygenase family.
Similarity: Contains lipoxygenase domain.
Similarity: Contains PLAT domain.
GO function: catalytic activity (ISA); iron ion binding (IEA); oxidoreductase activity, acting on single donors with incorporation of molecular oxygen, incorporation of two atoms of oxygen (IEA)
Domains: Lipase/lipooxygenase, PLAT/LH2; Lipoxygenase; Lipoxygenase, C-terminal; Lipoxygenase, conserved site; Lipoxygenase, iron binding site; Lipoxygenase, mammalian; PLAT/LH2 domain